Curated chemical-gene interactions, Comparative Toxicogenomics Database
Organism: Mus musculus

The compound results in increased expression of mRNA:
- Bax, Casp3, Trp53 (PMID 32951320)

The compound results in increased expression of:
- Hras, Myc, Trp53 (PMID 17354619)

The compound results in decreased expression of protein:
- Fshb, Lhb (PMID 32951320)

The compound results in decreased expression of mRNA:
- Bcl2 (PMID 32951320)

The compound results in decreased activity of protein:
- Cat (PMID 32951320)

Interactions in context:
- [Fats, Unsaturated co-treated with Sodium Glutamate co-treated with the compound] affects the expression of ABCA1 mRNA (PMID 23783067)
- [Fats, Unsaturated co-treated with Sodium Glutamate co-treated with the compound] affects the expression of ABCB4 mRNA (PMID 23783067)
- [Fats, Unsaturated co-treated with the compound] affects the expression of ABCD1 mRNA (PMID 23783067)
- [Fats, Unsaturated co-treated with Sodium Glutamate co-treated with the compound] affects the expression of ABCD1 mRNA (PMID 23783067)
- [Fats, Unsaturated co-treated with Sodium Glutamate co-treated with the compound] affects the expression of ABCD2 mRNA (PMID 23783067)
- [Fats, Unsaturated co-treated with the compound] affects the expression of ACAA1A mRNA (PMID 23783067)
- [Fats, Unsaturated co-treated with Sodium Glutamate co-treated with the compound] affects the expression of ACAA1A mRNA (PMID 23783067)
- [Fats, Unsaturated co-treated with Sodium Glutamate co-treated with the compound] affects the expression of ACAA1B mRNA (PMID 23783067)
- [Fats, Unsaturated co-treated with Sodium Glutamate co-treated with the compound] affects the expression of ACACB mRNA (PMID 23783067)
- [Fats, Unsaturated co-treated with the compound] affects the expression of ACADS mRNA (PMID 23783067)
- [Fats, Unsaturated co-treated with Sodium Glutamate co-treated with the compound] affects the expression of ACADS mRNA (PMID 23783067)
- [Fats, Unsaturated co-treated with the compound] affects the expression of ACADVL mRNA (PMID 23783067)
- [Fats, Unsaturated co-treated with Sodium Glutamate co-treated with the compound] affects the expression of ACADVL mRNA (PMID 23783067)
- [Fats, Unsaturated co-treated with the compound] affects the expression of ACO1 mRNA (PMID 23783067)
- [Fats, Unsaturated co-treated with Sodium Glutamate co-treated with the compound] affects the expression of ACO1 mRNA (PMID 23783067)
- [Fats, Unsaturated co-treated with Sodium Glutamate co-treated with the compound] affects the expression of ACOT1 mRNA (PMID 23783067)
- [Fats, Unsaturated co-treated with Sodium Glutamate co-treated with the compound] affects the expression of ADGRE1 mRNA (PMID 23783067)
- [Fats, Unsaturated co-treated with Sodium Glutamate co-treated with the compound] affects the expression of ALOX15 mRNA (PMID 23783067)
- [Fats, Unsaturated co-treated with the compound] affects the expression of BAX mRNA (PMID 23783067)
- [Fats, Unsaturated co-treated with Sodium Glutamate co-treated with the compound] affects the expression of BAX mRNA (PMID 23783067)
- [Fats, Unsaturated co-treated with the compound] affects the expression of CABP2 mRNA (PMID 23783067)
- [Fats, Unsaturated co-treated with Sodium Glutamate co-treated with the compound] affects the expression of CABP2 mRNA (PMID 23783067)
- [Fats, Unsaturated co-treated with the compound] affects the expression of CACNA1A mRNA (PMID 23783067)
- [Fats, Unsaturated co-treated with Sodium Glutamate co-treated with the compound] affects the expression of CACNA1A mRNA (PMID 23783067)
- [Fats, Unsaturated co-treated with the compound] affects the expression of CACNA1I mRNA (PMID 23783067)
- [Fats, Unsaturated co-treated with Sodium Glutamate co-treated with the compound] affects the expression of CACNA1I mRNA (PMID 23783067)
- [Fats, Unsaturated co-treated with the compound] affects the expression of CACNA2D4 mRNA (PMID 23783067)
- [Fats, Unsaturated co-treated with Sodium Glutamate co-treated with the compound] affects the expression of CACNA2D4 mRNA (PMID 23783067)
- [Fats, Unsaturated co-treated with the compound] affects the expression of CACNB2 mRNA (PMID 23783067)
- [Fats, Unsaturated co-treated with Sodium Glutamate co-treated with the compound] affects the expression of CACNB2 mRNA (PMID 23783067)
- [Fats, Unsaturated co-treated with the compound] affects the expression of CACNG4 mRNA (PMID 23783067)
- [Fats, Unsaturated co-treated with Sodium Glutamate co-treated with the compound] affects the expression of CACNG4 mRNA (PMID 23783067)
- [Fats, Unsaturated co-treated with the compound] affects the expression of CACNG8 mRNA (PMID 23783067)
- [Fats, Unsaturated co-treated with Sodium Glutamate co-treated with the compound] affects the expression of CACNG8 mRNA (PMID 23783067)
- [Fats, Unsaturated co-treated with the compound] affects the expression of CALHM2 mRNA (PMID 23783067)
- [Fats, Unsaturated co-treated with Sodium Glutamate co-treated with the compound] affects the expression of CALHM2 mRNA (PMID 23783067)
- [Fats, Unsaturated co-treated with the compound] affects the expression of CALR3 mRNA (PMID 23783067)
- [Fats, Unsaturated co-treated with Sodium Glutamate co-treated with the compound] affects the expression of CALR3 mRNA (PMID 23783067)
- [Fats, Unsaturated co-treated with the compound] affects the expression of CANT1 mRNA (PMID 23783067)
- [Fats, Unsaturated co-treated with Sodium Glutamate co-treated with the compound] affects the expression of CANT1 mRNA (PMID 23783067)
- [Fats, Unsaturated co-treated with the compound] affects the expression of CASP9 mRNA (PMID 23783067)
- [Fats, Unsaturated co-treated with Sodium Glutamate co-treated with the compound] affects the expression of CASP9 mRNA (PMID 23783067)
- [Fats, Unsaturated co-treated with the compound] results in increased expression of CCL2 protein (PMID 23783067)
- [Sodium Glutamate co-treated with the compound] inhibits the reaction [Fats, Unsaturated results in increased expression of CCL2 protein] (PMID 23783067)
- [Fats, Unsaturated co-treated with Sodium Glutamate co-treated with the compound] affects the expression of CDKN1B mRNA (PMID 23783067)
- [Fats, Unsaturated co-treated with the compound] affects the expression of CHERP mRNA (PMID 23783067)
- [Fats, Unsaturated co-treated with Sodium Glutamate co-treated with the compound] affects the expression of CHERP mRNA (PMID 23783067)
- [Fats, Unsaturated co-treated with the compound] affects the expression of CMC1 mRNA (PMID 23783067)
- [Fats, Unsaturated co-treated with Sodium Glutamate co-treated with the compound] affects the expression of CMC1 mRNA (PMID 23783067)
- [Fats, Unsaturated co-treated with the compound] affects the expression of COX11 mRNA (PMID 23783067)
- [Fats, Unsaturated co-treated with Sodium Glutamate co-treated with the compound] affects the expression of COX11 mRNA (PMID 23783067)
- [Fats, Unsaturated co-treated with the compound] affects the expression of COX7A1 mRNA (PMID 23783067)
- [Fats, Unsaturated co-treated with Sodium Glutamate co-treated with the compound] affects the expression of COX7A1 mRNA (PMID 23783067)
- [Fats, Unsaturated co-treated with the compound] affects the expression of COX8B mRNA (PMID 23783067)
- [Fats, Unsaturated co-treated with Sodium Glutamate co-treated with the compound] affects the expression of COX8B mRNA (PMID 23783067)
- [Fats, Unsaturated co-treated with the compound] affects the expression of CPT1B mRNA (PMID 23783067)
- [Fats, Unsaturated co-treated with Sodium Glutamate co-treated with the compound] affects the expression of CPT1B mRNA (PMID 23783067)
- [Fats, Unsaturated co-treated with Sodium Glutamate co-treated with the compound] affects the expression of CPT1C mRNA (PMID 23783067)
- [Fats, Unsaturated co-treated with Sodium Glutamate co-treated with the compound] affects the expression of CREB1 mRNA (PMID 23783067)
- [Fats, Unsaturated co-treated with Sodium Glutamate co-treated with the compound] affects the expression of CSF1 mRNA (PMID 23783067)
- [Fats, Unsaturated co-treated with Sodium Glutamate co-treated with the compound] affects the expression of CYP4A10 mRNA (PMID 23783067)
- [Fats, Unsaturated co-treated with Sodium Glutamate co-treated with the compound] affects the expression of CYP4A14 mRNA (PMID 23783067)
- [Fats, Unsaturated co-treated with the compound] affects the expression of DIABLO mRNA (PMID 23783067)
- [Fats, Unsaturated co-treated with Sodium Glutamate co-treated with the compound] affects the expression of DIABLO mRNA (PMID 23783067)
- [Fats, Unsaturated co-treated with the compound] affects the expression of DNAJC27 mRNA (PMID 23783067)
- [Fats, Unsaturated co-treated with Sodium Glutamate co-treated with the compound] affects the expression of DNAJC27 mRNA (PMID 23783067)
- [Fats, Unsaturated co-treated with the compound] affects the expression of E2F1 mRNA (PMID 23783067)
- [Fats, Unsaturated co-treated with Sodium Glutamate co-treated with the compound] affects the expression of E2F1 mRNA (PMID 23783067)
- [Fats, Unsaturated co-treated with the compound] affects the expression of EHHADH mRNA (PMID 23783067)
- [Fats, Unsaturated co-treated with Sodium Glutamate co-treated with the compound] affects the expression of EHHADH mRNA (PMID 23783067)
- [Fats, Unsaturated co-treated with the compound] affects the expression of EPHX2 mRNA (PMID 23783067)
- [Fats, Unsaturated co-treated with Sodium Glutamate co-treated with the compound] affects the expression of EPHX2 mRNA (PMID 23783067)
- [Fats, Unsaturated co-treated with Sodium Glutamate co-treated with the compound] affects the expression of FOXO3 mRNA (PMID 23783067)
- [Fats, Unsaturated co-treated with Sodium Glutamate co-treated with the compound] affects the expression of GADD45B mRNA (PMID 23783067)
- [Fats, Unsaturated co-treated with the compound] affects the expression of GFM2 mRNA (PMID 23783067)
- [Fats, Unsaturated co-treated with Sodium Glutamate co-treated with the compound] affects the expression of GFM2 mRNA (PMID 23783067)
- the compound promotes the reaction [Fats, Unsaturated results in increased expression of GIP protein] (PMID 23783067)
- Sodium Glutamate inhibits the reaction [the compound promotes the reaction [Fats, Unsaturated results in increased expression of GIP protein]] (PMID 23783067)
- [Fats, Unsaturated co-treated with the compound] affects the expression of HADHA mRNA (PMID 23783067)
- [Fats, Unsaturated co-treated with Sodium Glutamate co-treated with the compound] affects the expression of HADHA mRNA (PMID 23783067)
- [Fats, Unsaturated co-treated with the compound] affects the expression of HADHB mRNA (PMID 23783067)
- [Fats, Unsaturated co-treated with Sodium Glutamate co-treated with the compound] affects the expression of HADHB mRNA (PMID 23783067)
- [Fats, Unsaturated co-treated with Sodium Glutamate co-treated with the compound] affects the expression of HDAC1 mRNA (PMID 23783067)
- [Fats, Unsaturated co-treated with Sodium Glutamate co-treated with the compound] affects the expression of HDAC5 mRNA (PMID 23783067)
- [Fats, Unsaturated co-treated with Sodium Glutamate co-treated with the compound] affects the expression of HGF mRNA (PMID 23783067)
- [Fats, Unsaturated co-treated with Sodium Glutamate co-treated with the compound] affects the expression of HSPG2 mRNA (PMID 23783067)
- [Fats, Unsaturated co-treated with the compound] affects the expression of IDH2 mRNA (PMID 23783067)
- [Fats, Unsaturated co-treated with Sodium Glutamate co-treated with the compound] affects the expression of IDH2 mRNA (PMID 23783067)
- [Fats, Unsaturated co-treated with the compound] affects the expression of IMMT mRNA (PMID 23783067)
- [Fats, Unsaturated co-treated with Sodium Glutamate co-treated with the compound] affects the expression of IMMT mRNA (PMID 23783067)
- the compound inhibits the reaction [Fats, Unsaturated results in increased expression of INS2 protein] (PMID 23783067)
- [Fats, Unsaturated co-treated with Sodium Glutamate co-treated with the compound] results in increased expression of INS2 protein (PMID 23783067)
- [Fats, Unsaturated co-treated with the compound] results in increased expression of LEP protein (PMID 23783067)
- [Sodium Glutamate co-treated with the compound] promotes the reaction [Fats, Unsaturated results in increased expression of LEP protein] (PMID 23783067)
- [Fats, Unsaturated co-treated with Sodium Glutamate co-treated with the compound] affects the expression of LIPG mRNA (PMID 23783067)
- [Fats, Unsaturated co-treated with Sodium Glutamate co-treated with the compound] affects the expression of LRP1 mRNA (PMID 23783067)
- [Fats, Unsaturated co-treated with Sodium Glutamate co-treated with the compound] affects the expression of LRP2 mRNA (PMID 23783067)
- [Fats, Unsaturated co-treated with Sodium Glutamate co-treated with the compound] affects the expression of LRP4 mRNA (PMID 23783067)
- [Fats, Unsaturated co-treated with the compound] affects the expression of MCU mRNA (PMID 23783067)
- [Fats, Unsaturated co-treated with Sodium Glutamate co-treated with the compound] affects the expression of MCU mRNA (PMID 23783067)
- [Fats, Unsaturated co-treated with Sodium Glutamate co-treated with the compound] affects the expression of MDM2 mRNA (PMID 23783067)
- [Fats, Unsaturated co-treated with Sodium Glutamate co-treated with the compound] affects the expression of MED23 mRNA (PMID 23783067)
- [Fats, Unsaturated co-treated with Sodium Glutamate co-treated with the compound] affects the expression of MEF2D mRNA (PMID 23783067)
- [Fats, Unsaturated co-treated with the compound] affects the expression of MICU1 mRNA (PMID 23783067)
- [Fats, Unsaturated co-treated with Sodium Glutamate co-treated with the compound] affects the expression of MICU1 mRNA (PMID 23783067)
- [Fats, Unsaturated co-treated with the compound] affects the expression of MINOS1 mRNA (PMID 23783067)
- [Fats, Unsaturated co-treated with Sodium Glutamate co-treated with the compound] affects the expression of MINOS1 mRNA (PMID 23783067)
- [Fats, Unsaturated co-treated with the compound] affects the expression of MRPL20 mRNA (PMID 23783067)
- [Fats, Unsaturated co-treated with Sodium Glutamate co-treated with the compound] affects the expression of MRPL20 mRNA (PMID 23783067)
- [Fats, Unsaturated co-treated with the compound] affects the expression of MRPL3 mRNA (PMID 23783067)
- [Fats, Unsaturated co-treated with Sodium Glutamate co-treated with the compound] affects the expression of MRPL3 mRNA (PMID 23783067)
- [Fats, Unsaturated co-treated with the compound] affects the expression of MRPS12 mRNA (PMID 23783067)
- [Fats, Unsaturated co-treated with Sodium Glutamate co-treated with the compound] affects the expression of MRPS12 mRNA (PMID 23783067)
- [Fats, Unsaturated co-treated with the compound] affects the expression of MRPS24 mRNA (PMID 23783067)
- [Fats, Unsaturated co-treated with Sodium Glutamate co-treated with the compound] affects the expression of MRPS24 mRNA (PMID 23783067)
- [Fats, Unsaturated co-treated with the compound] affects the expression of MRPS27 mRNA (PMID 23783067)
- [Fats, Unsaturated co-treated with Sodium Glutamate co-treated with the compound] affects the expression of MRPS27 mRNA (PMID 23783067)
- [Fats, Unsaturated co-treated with the compound] affects the expression of MRPS7 mRNA (PMID 23783067)
- [Fats, Unsaturated co-treated with Sodium Glutamate co-treated with the compound] affects the expression of MRPS7 mRNA (PMID 23783067)
- [Fats, Unsaturated co-treated with the compound] affects the expression of MTFP1 mRNA (PMID 23783067)
- [Fats, Unsaturated co-treated with Sodium Glutamate co-treated with the compound] affects the expression of MTFP1 mRNA (PMID 23783067)
- [Fats, Unsaturated co-treated with Sodium Glutamate co-treated with the compound] affects the expression of NCOR1 mRNA (PMID 23783067)
- [Fats, Unsaturated co-treated with the compound] affects the expression of NDUFA12 mRNA (PMID 23783067)
- [Fats, Unsaturated co-treated with Sodium Glutamate co-treated with the compound] affects the expression of NDUFA12 mRNA (PMID 23783067)
- [Fats, Unsaturated co-treated with the compound] affects the expression of NDUFA5 mRNA (PMID 23783067)
- [Fats, Unsaturated co-treated with Sodium Glutamate co-treated with the compound] affects the expression of NDUFA5 mRNA (PMID 23783067)
- [Fats, Unsaturated co-treated with the compound] affects the expression of NDUFB10 mRNA (PMID 23783067)
- [Fats, Unsaturated co-treated with Sodium Glutamate co-treated with the compound] affects the expression of NDUFB10 mRNA (PMID 23783067)
- [Fats, Unsaturated co-treated with the compound] affects the expression of NDUFB2 mRNA (PMID 23783067)
- [Fats, Unsaturated co-treated with Sodium Glutamate co-treated with the compound] affects the expression of NDUFB2 mRNA (PMID 23783067)
- [Fats, Unsaturated co-treated with the compound] affects the expression of NDUFB6 mRNA (PMID 23783067)
- [Fats, Unsaturated co-treated with Sodium Glutamate co-treated with the compound] affects the expression of NDUFB6 mRNA (PMID 23783067)
- [Fats, Unsaturated co-treated with the compound] affects the expression of NDUFS1 mRNA (PMID 23783067)
- [Fats, Unsaturated co-treated with Sodium Glutamate co-treated with the compound] affects the expression of NDUFS1 mRNA (PMID 23783067)
- [Fats, Unsaturated co-treated with the compound] affects the expression of NDUFS6 mRNA (PMID 23783067)
- [Fats, Unsaturated co-treated with Sodium Glutamate co-treated with the compound] affects the expression of NDUFS6 mRNA (PMID 23783067)
- [Fats, Unsaturated co-treated with the compound] affects the expression of NDUFV1 mRNA (PMID 23783067)
- [Fats, Unsaturated co-treated with Sodium Glutamate co-treated with the compound] affects the expression of NDUFV1 mRNA (PMID 23783067)
- [Fats, Unsaturated co-treated with Sodium Glutamate co-treated with the compound] affects the expression of NF1 mRNA (PMID 23783067)
- [Fats, Unsaturated co-treated with Sodium Glutamate co-treated with the compound] affects the expression of NOTCH1 mRNA (PMID 23783067)
- [Fats, Unsaturated co-treated with Sodium Glutamate co-treated with the compound] affects the expression of NOX1 mRNA (PMID 23783067)
- [Fats, Unsaturated co-treated with Sodium Glutamate co-treated with the compound] affects the expression of NR1I3 mRNA (PMID 23783067)
- [Fats, Unsaturated co-treated with Sodium Glutamate co-treated with the compound] affects the expression of ONECUT1 mRNA (PMID 23783067)
- [Fats, Unsaturated co-treated with the compound] affects the expression of PDHA2 mRNA (PMID 23783067)
- [Fats, Unsaturated co-treated with Sodium Glutamate co-treated with the compound] affects the expression of PDHA2 mRNA (PMID 23783067)
- [Fats, Unsaturated co-treated with the compound] affects the expression of PDHB mRNA (PMID 23783067)
- [Fats, Unsaturated co-treated with Sodium Glutamate co-treated with the compound] affects the expression of PDHB mRNA (PMID 23783067)
- [Fats, Unsaturated co-treated with the compound] affects the expression of PEX1 mRNA (PMID 23783067)
- [Fats, Unsaturated co-treated with Sodium Glutamate co-treated with the compound] affects the expression of PEX1 mRNA (PMID 23783067)
- [Fats, Unsaturated co-treated with the compound] affects the expression of PEX11A mRNA (PMID 23783067)
- [Fats, Unsaturated co-treated with Sodium Glutamate co-treated with the compound] affects the expression of PEX11A mRNA (PMID 23783067)
- [Fats, Unsaturated co-treated with the compound] affects the expression of PEX13 mRNA (PMID 23783067)
- [Fats, Unsaturated co-treated with Sodium Glutamate co-treated with the compound] affects the expression of PEX13 mRNA (PMID 23783067)
- [Fats, Unsaturated co-treated with the compound] affects the expression of PEX5 mRNA (PMID 23783067)
- [Fats, Unsaturated co-treated with Sodium Glutamate co-treated with the compound] affects the expression of PEX5 mRNA (PMID 23783067)
- [Fats, Unsaturated co-treated with the compound] affects the expression of PEX7 mRNA (PMID 23783067)
- [Fats, Unsaturated co-treated with Sodium Glutamate co-treated with the compound] affects the expression of PEX7 mRNA (PMID 23783067)
- [Fats, Unsaturated co-treated with the compound] affects the expression of PFKFB2 mRNA (PMID 23783067)
- [Fats, Unsaturated co-treated with Sodium Glutamate co-treated with the compound] affects the expression of PFKFB2 mRNA (PMID 23783067)
- [Fats, Unsaturated co-treated with the compound] affects the expression of PFKFB4 mRNA (PMID 23783067)
- [Fats, Unsaturated co-treated with Sodium Glutamate co-treated with the compound] affects the expression of PFKFB4 mRNA (PMID 23783067)
- [Fats, Unsaturated co-treated with Sodium Glutamate co-treated with the compound] affects the expression of PLD2 mRNA (PMID 23783067)
- [Fats, Unsaturated co-treated with Sodium Glutamate co-treated with the compound] affects the expression of PLXND1 mRNA (PMID 23783067)
- [Fats, Unsaturated co-treated with the compound] affects the expression of POLG mRNA (PMID 23783067)
- [Fats, Unsaturated co-treated with Sodium Glutamate co-treated with the compound] affects the expression of POLG mRNA (PMID 23783067)
- [Fats, Unsaturated co-treated with the compound] affects the expression of PPARA mRNA (PMID 23783067)
- [Fats, Unsaturated co-treated with Sodium Glutamate co-treated with the compound] affects the expression of PPARA mRNA (PMID 23783067)
- [Fats, Unsaturated co-treated with Sodium Glutamate co-treated with the compound] affects the expression of PPARD mRNA (PMID 23783067)
- [Fats, Unsaturated co-treated with Sodium Glutamate co-treated with the compound] affects the expression of PPARG mRNA (PMID 23783067)
- [Fats, Unsaturated co-treated with the compound] affects the expression of PPARGC1A mRNA (PMID 23783067)
- [Fats, Unsaturated co-treated with Sodium Glutamate co-treated with the compound] affects the expression of PPARGC1A mRNA (PMID 23783067)
- [Fats, Unsaturated co-treated with the compound] affects the expression of PRDX5 mRNA (PMID 23783067)
- [Fats, Unsaturated co-treated with Sodium Glutamate co-treated with the compound] affects the expression of PRDX5 mRNA (PMID 23783067)
- [Fats, Unsaturated co-treated with Sodium Glutamate co-treated with the compound] affects the expression of ROCK1 mRNA (PMID 23783067)
- [Fats, Unsaturated co-treated with the compound] affects the expression of S100A13 mRNA (PMID 23783067)
- [Fats, Unsaturated co-treated with Sodium Glutamate co-treated with the compound] affects the expression of S100A13 mRNA (PMID 23783067)
- [Fats, Unsaturated co-treated with the compound] affects the expression of S100A8 mRNA (PMID 23783067)
- [Fats, Unsaturated co-treated with Sodium Glutamate co-treated with the compound] affects the expression of S100A8 mRNA (PMID 23783067)
- [Fats, Unsaturated co-treated with the compound] affects the expression of SDHB mRNA (PMID 23783067)
- [Fats, Unsaturated co-treated with Sodium Glutamate co-treated with the compound] affects the expression of SDHB mRNA (PMID 23783067)
- [Fats, Unsaturated co-treated with Sodium Glutamate co-treated with the compound] affects the expression of SIRT1 mRNA (PMID 23783067)
- [Fats, Unsaturated co-treated with Sodium Glutamate co-treated with the compound] affects the expression of SIRT2 mRNA (PMID 23783067)
- [Fats, Unsaturated co-treated with Sodium Glutamate co-treated with the compound] affects the expression of SLC4A2 mRNA (PMID 23783067)
- [Fats, Unsaturated co-treated with the compound] affects the expression of SLC8A1 mRNA (PMID 23783067)
- [Fats, Unsaturated co-treated with Sodium Glutamate co-treated with the compound] affects the expression of SLC8A1 mRNA (PMID 23783067)
- [Fats, Unsaturated co-treated with Sodium Glutamate co-treated with the compound] affects the expression of SREBF2 mRNA (PMID 23783067)
- [Fats, Unsaturated co-treated with Sodium Glutamate co-treated with the compound] affects the expression of STAT3 mRNA (PMID 23783067)
- [Fats, Unsaturated co-treated with the compound] affects the expression of SURF1 mRNA (PMID 23783067)
- [Fats, Unsaturated co-treated with Sodium Glutamate co-treated with the compound] affects the expression of SURF1 mRNA (PMID 23783067)
- [Fats, Unsaturated co-treated with the compound] affects the expression of TFAM mRNA (PMID 23783067)
- [Fats, Unsaturated co-treated with Sodium Glutamate co-treated with the compound] affects the expression of TFAM mRNA (PMID 23783067)
- [Fats, Unsaturated co-treated with Sodium Glutamate co-treated with the compound] affects the expression of THBS1 mRNA (PMID 23783067)
- [Fats, Unsaturated co-treated with the compound] results in increased expression of TNF protein (PMID 23783067)
- [Sodium Glutamate co-treated with the compound] promotes the reaction [Fats, Unsaturated results in increased expression of TNF protein] (PMID 23783067)
- [Fats, Unsaturated co-treated with the compound] affects the expression of TRP53 mRNA (PMID 23783067)
- [Fats, Unsaturated co-treated with Sodium Glutamate co-treated with the compound] affects the expression of TRP53 mRNA (PMID 23783067)
- [Fats, Unsaturated co-treated with the compound] affects the expression of TUFM mRNA (PMID 23783067)
- [Fats, Unsaturated co-treated with Sodium Glutamate co-treated with the compound] affects the expression of TUFM mRNA (PMID 23783067)
- [Fats, Unsaturated co-treated with the compound] affects the expression of UCP2 mRNA (PMID 23783067)
- [Fats, Unsaturated co-treated with Sodium Glutamate co-treated with the compound] affects the expression of UCP2 mRNA (PMID 23783067)
- [Fats, Unsaturated co-treated with the compound] affects the expression of UQCR11 mRNA (PMID 23783067)
- [Fats, Unsaturated co-treated with Sodium Glutamate co-treated with the compound] affects the expression of UQCR11 mRNA (PMID 23783067)
- [Fats, Unsaturated co-treated with Sodium Glutamate co-treated with the compound] affects the expression of XDH mRNA (PMID 23783067)

Effects on cell and tissue processes:
- the compound results in increased apoptotic process, in Leydig Cells (PMID 32951320)
- the compound results in increased cellular response to DNA damage stimulus, in Spermatozoa (PMID 32951320)
- [Fats, Unsaturated co-treated with the compound] results in increased cholesterol biosynthetic process, in Serum (PMID 23783067)
- [Sodium Glutamate co-treated with the compound] promotes the reaction [Fats, Unsaturated results in increased cholesterol biosynthetic process], in Serum (PMID 23783067)
- the compound results in decreased glutathione peroxidase activity, in Spermatozoa (PMID 32951320)
- the compound results in decreased glutathione peroxidase activity, in Testis (PMID 32951320)
- [Sweetening Agents results in increased abundance of the compound] which results in decreased learning or memory (PMID 37652922)
- the compound results in decreased Leydig cell differentiation, in Testis (PMID 32951320)
- the compound affects lipid catabolic process, in Spermatozoa (PMID 32951320)
- the compound affects lipid catabolic process, in Testis (PMID 32951320)
- [the compound affects lipid catabolic process] which results in increased abundance of Malondialdehyde, in Spermatozoa (PMID 32951320)
- [the compound affects lipid catabolic process] which results in increased abundance of Malondialdehyde, in Testis (PMID 32951320)
- the compound promotes the reaction [quinoline yellow results in increased negative regulation of neuron projection arborization], in Cell Line, Tumor, Neurites (PMID 16352620)
- the compound affects nitric oxide metabolic process, in Spermatozoa (PMID 32951320)
- the compound affects nitric oxide metabolic process, in Testis (PMID 32951320)
- [the compound affects nitric oxide metabolic process] which results in increased abundance of Nitric Oxide, in Spermatozoa (PMID 32951320)
- [the compound affects nitric oxide metabolic process] which results in increased abundance of Nitric Oxide, in Testis (PMID 32951320)
- [Arsenic affects peptide metabolic process] which results in increased abundance of the compound, in Serum (PMID 37888683)
- GW 4064 inhibits the reaction [[Arsenic affects peptide metabolic process] which results in increased abundance of the compound], in Serum (PMID 37888683)
- the compound results in decreased spermatogenesis, in Spermatozoa (PMID 32951320)
- the compound results in decreased sperm motility, in Spermatozoa (PMID 32951320)
- the compound results in decreased superoxide dismutase activity, in Spermatozoa (PMID 32951320)
- the compound results in decreased superoxide dismutase activity, in Testis (PMID 32951320)
- the compound affects testosterone biosynthetic process, in Serum (PMID 32951320)
- [the compound affects testosterone biosynthetic process] which results in decreased abundance of Testosterone, in Serum (PMID 32951320)
- [the compound co-treated with Sodium Glutamate] promotes the reaction [Fats, Unsaturated results in increased triglyceride biosynthetic process], in Liver (PMID 23783067)
- [Fats, Unsaturated co-treated with the compound] results in increased triglyceride biosynthetic process, in Liver (PMID 23783067)

Compound: Aspartame (MeSH D001218)
